Role of ATM in cellular responses
Telomeres, histone code, and DNA damage response. S. Misri, et al. Cytogenet Genome Res. ;122(3-4):297-307. PMC2714185, F1

Role of ATM in cellular responses. ATM kinase activity increases immediately after exposure to ionizing radiation (IR). ATM mediates the early stages of the rapid induction of several signaling pathways, which include regulation of the cell-cycle checkpoint controls, activation of the DNA-DSB (double-strand break) repair pathway, activation of stress responses, and maintenance of telomeres. ‘P’ with black solid arrows indicates reported phosphorylation events; dashed arrows represent possible signaling steps and do not imply direct interaction between proteins; ‘C’ indicates sequestering in cytoplasm; ‘R’ indicates repair complexes; and ‘T’ indicates a role for the protein in telomere metabolism. ATM influences telomere function through direct interaction with TRF1. In addition, c-Abl phosphorylates hTERT and negatively regulates telomerase activity. The other downstream effector of ATM in telomere metabolism is 14-3-3σ. Abbreviations: AP-1: Apetala1 transcription factor; BRCA1: breast cancer susceptibility gene product 1; cAbl: Abelson protein tyrosine kinase; Cdc2: cyclinB; CDC25: cell division cycle 25; Cdk2: cyclin-dependent kinase; CHK: checkpoint kinase; CyA, CyB, CyE: cyclinA, cyclin B, cyclin E; FANCD2: Fanconi anaemia protein; hSSB1: human single strand DNA binding protein; hTERT: human catalytic unit of telomerase; JNK: Jun N-terminal protein kinase; KAP1: co-repressor of KRAB associated proein; MDC1: mediator of damage checkpoint 1; MRE11: meiotic recombination 11 gene product; MDM2: mouse double minute 2 (p53-binding protein); NBS1: Nijmegen breakage syndrome 1 protein (p95); RAD50: a radiation-damage-repair-associated protein; SMC1: structural maintenance of chromosome 1; TRF1: telomere-repeat-finding factor 1; MOF and Tip60 are members of the MYST family and have histone acetyltranferase activity, which has been implicated in ATM function.

Text mining of the figure suggests these Homo sapiens genes: ATM, MDM2, CDC25A, CDC25C, BRCA1, MDC1, RAD50, MRE11, FANCD2, CDK2
Text mining of the figure suggests these Mus musculus genes: Atm, Ie, Mdm2, Cdc25a, Cdc25c, Brca1, Mdc1, Rad50, Fancd2, Cdk2
